TAK-165
Homo sapiens, Comparative Toxicogenomics Database, MeSH C000607331

TAK-165 results in decreased phosphorylation of protein:
- AKT1, MAPK1, MAPK3 (PMID 16771730)

Interactions in context:
- ERBB2 protein affects the susceptibility to TAK-165 (PMID 16771730)
- TAK-165 results in decreased activity of and results in decreased phosphorylation of ERBB2 protein (PMID 16771730)

Effects on cell and tissue processes:
- dactolisib promotes the reaction [TAK-165 results in increased cell death], in Breast, Cell Line, Tumor (PMID 27737796)
- TAK-165 results in increased cell death, in Breast, Cell Line, Tumor (PMID 27737796)
- TAK-165 results in increased cell death, in MCF-7 Cells (PMID 27737796)
- TAK-165 results in decreased cell population proliferation, in Breast, Cell Line, Tumor (PMID 16771730)
- TAK-165 results in decreased cell population proliferation, in Urinary Bladder, Cell Line, Tumor (PMID 16771730)
- TAK-165 results in decreased cell population proliferation, in Prostate, Cell Line, Tumor (PMID 16771730)
- TAK-165 results in decreased cell population proliferation, in Kidney, Cell Line, Tumor (PMID 16771730)
- TAK-165 results in decreased cellular metabolic process, in Hep G2 Cells (PMID 36617552)
- TAK-165 results in decreased cellular metabolic process, in Hepatocytes, Cell Line, Tumor (PMID 36617552)
